Bromoxynil: biotransformation pathway (enviPath, EAWAG-SOIL)

Bromoxynil was rapidly degraded in all aerobic soils with a half-life between one and seven days. Two derivatives bromoxynil heptanoate and butyrate had a half-life around one day and were metabolised to bromoxynil. Bromoxynil was further degraded to two major metabolites 3,5-dibromo-4-hydroxybenzamide and 3,5-dibromo-4-hydroxybenzoic acid. They immediately peaked around 10-20% AR after four days. The two metabolites themselves were quickly metabolised with a half-life shorter than a day to the major metabolites benzoic acid and 3-bromo-4-hydroxybenzonitrile which then further metabolised to carbon dioxide. 3,5-dibromo-4-hydroxybenzamide, 3-bromo-4-hydroxybenzoic acid and 4-hydroxybenzonitrile were detected as minor metabolites. The mineralisation is moderate to high and it was concluded that bromoxynil is unlikely to persist in the environment.